Zfp36l1 (MGI:MGI:107946)
Organism: Mus musculus
Type: Gene Ontology causal activity model

Annotated activities:
- Zfp36l1 has mRNA binding [sequence orthology: PMID 10751406]
- Zfp36l1 acts causally upstream of or within regulation of mRNA stability [sequence orthology: PMID 15467755]
- Zfp36l1 acts causally upstream of or within embryonic organ development [mutant phenotype: PMID 15226444]
- Zfp36l1 acts causally upstream of or within cell population proliferation [mutant phenotype: PMID 15226444]
- Zfp36l1 acts causally upstream of or within proepicardium development [mutant phenotype: PMID 15226444]
- Zfp36l1 acts causally upstream of or within regulation of translation [mutant phenotype: PMID 17013884]
- Zfp36l1 acts causally upstream of or within mRNA catabolic process [sequence orthology: PMID 10751406]
- Zfp36l1 acts causally upstream of or within spongiotrophoblast layer development [mutant phenotype: PMID 15226444]
- Zfp36l1 acts causally upstream of or within vasculogenesis [mutant phenotype: PMID 17013884]
- Zfp36l1 acts causally upstream of or within heart development [mutant phenotype: PMID 15226444]
- Zfp36l1 acts causally upstream of or within apoptotic process [mutant phenotype: PMID 15226444]
- Zfp36l1 acts causally upstream of or within multicellular organism growth [mutant phenotype: PMID 15226444]
- Zfp36l1 acts causally upstream of or within neural tube development [mutant phenotype: PMID 15226444]
- Zfp36l1 acts causally upstream of or within chorio-allantoic fusion [mutant phenotype: PMID 15226444]
- Zfp36l1 acts causally upstream of or within nuclear-transcribed mRNA catabolic process, deadenylation-dependent decay [direct assay: PMID 15814898]
Other statements:
- Zfp36l1 (located in cytoplasm) [direct assay: PMID 11796723]
- Zfp36l1 (located in cytosol) [sequence orthology: PMID 10751406]
- Zfp36l1 (located in nucleus) [direct assay: PMID 11796723]